# C1x-C2x:*-*:C1x+C1z-C1x+C2y; C1z-C2y:C1a-*:C1x+C1z+C2y-C2x+C1z+C2y
KEGG reaction class RC01442 (atom-type changes at the reaction centre, the different atoms and the matched atoms)

## Substrate-product pairs
Lanosterol / 4,4-Dimethyl-5alpha-cholesta-8,14,24-trien-3beta-ol
Obtusifoliol / 4alpha-Methyl-5alpha-ergosta-8,14,24(28)-trien-3beta-ol

## Reactions
Lanosterol + 3 [Reduced NADPH---hemoprotein reductase] + 3 Oxygen <=> 4,4-Dimethyl-5alpha-cholesta-8,14,24-trien-3beta-ol + Formate + 3 [Oxidized NADPH---hemoprotein reductase] + 4 H2O (R05640)
Obtusifoliol + 3 [Reduced NADPH---hemoprotein reductase] + 3 Oxygen <=> 4alpha-Methyl-5alpha-ergosta-8,14,24(28)-trien-3beta-ol + Formate + 3 [Oxidized NADPH---hemoprotein reductase] + 4 H2O (R05731)
Lanosterol + 6 Reduced ferredoxin + 6 H+ + 3 Oxygen <=> 4,4-Dimethyl-5alpha-cholesta-8,14,24-trien-3beta-ol + Formate + 6 Oxidized ferredoxin + 4 H2O (R12323)

## Pathways
Steroid biosynthesis (rn00100)
Metabolic pathways (rn01100)
Biosynthesis of secondary metabolites (rn01110)

## Orthologs
sterol 14alpha-demethylase [EC:1.14.14.154 1.14.15.36] (K05917)
